Pathway: fatty acid biosynthesis
Organism: Rhodococcus erythropolis (strain PR4 / NBRC 100887)

Class: Lipid metabolism

Member: Acyl carrier protein, gene acpP (RER_36730), UniProt C1A196
  Location: Cytoplasm
  Function: Carrier of the growing fatty acid chain in fatty acid biosynthesis.
  Evidence for the pathway: by sequence model
